ModelSEED biochemistry: EC 3.1.3 (part 4 of 5)

490 reactions.

H2O + Phosphatidylglycerophosphate didodecanoyl <=> Phosphate + H+ + Phosphatidylglycerol didodecanoyl
  phosphatidylglycerol phosphate phosphatase (n-C14:0), rxn30051; EC 3.1.3.27; BiGG PGPP120, PGPP120pp; obsolete duplicate of rxn09101
H2O + Phosphatidylglycerophosphate ditetradec-7-enoyl <=> Phosphate + H+ + Phosphatidylglycerol ditetradec-7-enoyl
  phosphatidylglycerol phosphate phosphatase (n-C14:1), rxn30052; EC 3.1.3.27; BiGG PGPP141, PGPP141pp; obsolete duplicate of rxn09103
H2O + Phosphatidylglycerophosphate dihexadec-9-enoyl <=> Phosphate + H+ + Phosphatidylglycerol dihexadec-9-enoyl
  phosphatidylglycerol phosphate phosphatase (n-C16:1), rxn30053; EC 3.1.3.27; BiGG PGPP161, PGPP161pp; obsolete duplicate of rxn09105
H2O + phosphatidylglycerophosphate (dioctadecanoyl, n-C18:0) => Phosphate + phosphatidylglycerol (dioctadecanoyl, n-C18:0)
  phosphatidylglycerol phosphatase, rxn36936; EC 3.1.3.27; dG'0 -2.9 +/- 0.3 kcal/mol (eQuilibrator); MetaCyc PGPPHOSPHA-RXN; also called PGP phosphatase; phosphatidylglycerol phosphate phosphatase; phosphatidylglycerophosphatase; phosphatidylglycerophosphate phosphohydrolase
H2O + 1,2-dipalmitoyl-phosphatidylglycerol-phosphate => Phosphate + 1,2-dihexadecanoyl-sn-glycero-3-phospho-(1'-sn-glycerol)
  phosphatidylglycerol phosphatase, rxn36937; EC 3.1.3.27; dG'0 -2.9 +/- 0.3 kcal/mol (eQuilibrator); MetaCyc PGPPHOSPHA-RXN; also called PGP phosphatase; phosphatidylglycerol phosphate phosphatase; phosphatidylglycerophosphatase; phosphatidylglycerophosphate phosphohydrolase
H2O + Phosphatidylglycerophosphate (dihexadec-9-enoyl, n-C16:1) => Phosphate + phosphatidylglycerol (dihexadec-9-enoyl, n-C16:1)
  phosphatidylglycerol phosphatase, rxn36938; EC 3.1.3.27; dG'0 -2.9 +/- 0.3 kcal/mol (eQuilibrator); MetaCyc PGPPHOSPHA-RXN; also called PGP phosphatase; phosphatidylglycerol phosphate phosphatase; phosphatidylglycerophosphatase; phosphatidylglycerophosphate phosphohydrolase
H2O + phosphatidylglycerophosphate (dioctadecanoyl, n-C18:0) => Phosphate + phosphatidylglycerol (dioctadecanoyl, n-C18:0)
  phosphatidylglycerol phosphatase, rxn36939; EC 3.1.3.27; dG'0 -2.9 +/- 0.3 kcal/mol (eQuilibrator); MetaCyc PGPPHOSPHA-RXN; also called PGP phosphatase; phosphatidylglycerol phosphate phosphatase; phosphatidylglycerophosphatase; phosphatidylglycerophosphate phosphohydrolase; obsolete duplicate of rxn36936, rxn36943, rxn36947
H2O + 1,2-dipalmitoyl-phosphatidylglycerol-phosphate => Phosphate + 1,2-dihexadecanoyl-sn-glycero-3-phospho-(1'-sn-glycerol)
  phosphatidylglycerol phosphatase, rxn36940; EC 3.1.3.27; dG'0 -2.9 +/- 0.3 kcal/mol (eQuilibrator); MetaCyc PGPPHOSPHA-RXN; also called PGP phosphatase; phosphatidylglycerol phosphate phosphatase; phosphatidylglycerophosphatase; phosphatidylglycerophosphate phosphohydrolase; obsolete duplicate of rxn36937, rxn36944, rxn36948
H2O + phosphatidylglycerophosphate (1-18:1(9Z), 2-16:1) => Phosphate + 1-18:1-2-16:0-phosphatidylglycerol
  phosphatidylglycerol phosphatase, rxn36941; EC 3.1.3.27; dG'0 -2.9 +/- 0.3 kcal/mol (eQuilibrator); MetaCyc PGPPHOSPHA-RXN, RXN-13313; also called PGP phosphatase; phosphatidylglycerol phosphate phosphatase; phosphatidylglycerophosphatase; phosphatidylglycerophosphate phosphohydrolase; obsolete duplicate of rxn20527, rxn36945, rxn36949
H2O + Phosphatidylglycerophosphate (dihexadec-9-enoyl, n-C16:1) => Phosphate + phosphatidylglycerol (dihexadec-9-enoyl, n-C16:1)
  phosphatidylglycerol phosphatase, rxn36942; EC 3.1.3.27; dG'0 -2.9 +/- 0.3 kcal/mol (eQuilibrator); MetaCyc PGPPHOSPHA-RXN; also called PGP phosphatase; phosphatidylglycerol phosphate phosphatase; phosphatidylglycerophosphatase; phosphatidylglycerophosphate phosphohydrolase; obsolete duplicate of rxn36938, rxn36946, rxn36950
H2O + phosphatidylglycerophosphate (dioctadecanoyl, n-C18:0) => Phosphate + phosphatidylglycerol (dioctadecanoyl, n-C18:0)
  phosphatidylglycerol phosphatase, rxn36943; EC 3.1.3.27; dG'0 -2.9 +/- 0.3 kcal/mol (eQuilibrator); MetaCyc PGPPHOSPHA-RXN; also called PGP phosphatase; phosphatidylglycerol phosphate phosphatase; phosphatidylglycerophosphatase; phosphatidylglycerophosphate phosphohydrolase; obsolete duplicate of rxn36936, rxn36939, rxn36947
H2O + 1,2-dipalmitoyl-phosphatidylglycerol-phosphate => Phosphate + 1,2-dihexadecanoyl-sn-glycero-3-phospho-(1'-sn-glycerol)
  phosphatidylglycerol phosphatase, rxn36944; EC 3.1.3.27; dG'0 -2.9 +/- 0.3 kcal/mol (eQuilibrator); MetaCyc PGPPHOSPHA-RXN; also called PGP phosphatase; phosphatidylglycerol phosphate phosphatase; phosphatidylglycerophosphatase; phosphatidylglycerophosphate phosphohydrolase; obsolete duplicate of rxn36937, rxn36940, rxn36948
H2O + phosphatidylglycerophosphate (1-18:1(9Z), 2-16:1) => Phosphate + 1-18:1-2-16:0-phosphatidylglycerol
  phosphatidylglycerol phosphatase, rxn36945; EC 3.1.3.27; dG'0 -2.9 +/- 0.3 kcal/mol (eQuilibrator); MetaCyc PGPPHOSPHA-RXN, RXN-13313; also called PGP phosphatase; phosphatidylglycerol phosphate phosphatase; phosphatidylglycerophosphatase; phosphatidylglycerophosphate phosphohydrolase; obsolete duplicate of rxn20527, rxn36941, rxn36949
H2O + Phosphatidylglycerophosphate (dihexadec-9-enoyl, n-C16:1) => Phosphate + phosphatidylglycerol (dihexadec-9-enoyl, n-C16:1)
  phosphatidylglycerol phosphatase, rxn36946; EC 3.1.3.27; dG'0 -2.9 +/- 0.3 kcal/mol (eQuilibrator); MetaCyc PGPPHOSPHA-RXN; also called PGP phosphatase; phosphatidylglycerol phosphate phosphatase; phosphatidylglycerophosphatase; phosphatidylglycerophosphate phosphohydrolase; obsolete duplicate of rxn36938, rxn36942, rxn36950
H2O + phosphatidylglycerophosphate (dioctadecanoyl, n-C18:0) => Phosphate + phosphatidylglycerol (dioctadecanoyl, n-C18:0)
  phosphatidylglycerol phosphatase, rxn36947; EC 3.1.3.27; dG'0 -2.9 +/- 0.3 kcal/mol (eQuilibrator); MetaCyc PGPPHOSPHA-RXN; also called PGP phosphatase; phosphatidylglycerol phosphate phosphatase; phosphatidylglycerophosphatase; phosphatidylglycerophosphate phosphohydrolase; obsolete duplicate of rxn36936, rxn36939, rxn36943
H2O + 1,2-dipalmitoyl-phosphatidylglycerol-phosphate => Phosphate + 1,2-dihexadecanoyl-sn-glycero-3-phospho-(1'-sn-glycerol)
  phosphatidylglycerol phosphatase, rxn36948; EC 3.1.3.27; dG'0 -2.9 +/- 0.3 kcal/mol (eQuilibrator); MetaCyc PGPPHOSPHA-RXN; also called PGP phosphatase; phosphatidylglycerol phosphate phosphatase; phosphatidylglycerophosphatase; phosphatidylglycerophosphate phosphohydrolase; obsolete duplicate of rxn36937, rxn36940, rxn36944
H2O + phosphatidylglycerophosphate (1-18:1(9Z), 2-16:1) => Phosphate + 1-18:1-2-16:0-phosphatidylglycerol
  phosphatidylglycerol phosphatase, rxn36949; EC 3.1.3.27; dG'0 -2.9 +/- 0.3 kcal/mol (eQuilibrator); MetaCyc PGPPHOSPHA-RXN, RXN-13313; also called PGP phosphatase; phosphatidylglycerol phosphate phosphatase; phosphatidylglycerophosphatase; phosphatidylglycerophosphate phosphohydrolase; obsolete duplicate of rxn20527, rxn36941, rxn36945
H2O + Phosphatidylglycerophosphate (dihexadec-9-enoyl, n-C16:1) => Phosphate + phosphatidylglycerol (dihexadec-9-enoyl, n-C16:1)
  phosphatidylglycerol phosphatase, rxn36950; EC 3.1.3.27; dG'0 -2.9 +/- 0.3 kcal/mol (eQuilibrator); MetaCyc PGPPHOSPHA-RXN; also called PGP phosphatase; phosphatidylglycerol phosphate phosphatase; phosphatidylglycerophosphatase; phosphatidylglycerophosphate phosphohydrolase; obsolete duplicate of rxn36938, rxn36942, rxn36946
H2O + Phosphatidylglycerophosphate ditetradecanoyl <=> Phosphate + H+ + Phosphatidylglycerol ditetradecanoyl
  phosphatidylglycerol phosphate phosphatase (n-C14:0), rxn39054; EC 3.1.3.27; BiGG PGPP140, PGPP140pp; obsolete duplicate of rxn09102
H2O + Phosphatidylglycerophosphate dihexadecanoyl <=> Phosphate + H+ + Phosphatidylglycerol dihexadecanoyl
  phosphatidylglycerol phosphate phosphatase (n-C16:0), rxn39055; EC 3.1.3.27; BiGG PGPP160, PGPP160pp; obsolete duplicate of rxn09104
H2O + Phosphatidylglycerophosphate dioctadecanoyl <=> Phosphate + H+ + Phosphatidylglycerol dioctadecanoyl
  phosphatidylglycerol phosphate phosphatase (n-C18:0), rxn39056; EC 3.1.3.27; BiGG PGPP180, PGPP180pp; obsolete duplicate of rxn09106
H2O + Phosphatidylglycerophosphate dioctadec-11-enoyl <=> Phosphate + H+ + Phosphatidylglycerol dioctadec-11-enoyl
  phosphatidylglycerol phosphate phosphatase (n-C18:1), rxn39057; EC 3.1.3.27; BiGG PGPP181, PGPP181pp; obsolete duplicate of rxn09107
H2O + 3-(ADP)-2-phosphoglycerate <=> Phosphate + 3-(ADP)-glycerate
  3-(ADP)-2-phosphoglycerate phosphohydrolase, rxn02790; EC 3.1.3.28; dG'0 -2.4 +/- 0.4 kcal/mol (eQuilibrator); KEGG R03969; MetaCyc ADP-PHOSPHOGLYCERATE-PHOSPHATASE-RXN; Rhea 15861, 15862, 15863, 15864; also called ADP-phosphoglycerate phosphatase; adenosine diphosphate phosphoglycerate phosphatase
H2O + N-Acetylneuraminate 9-phosphate <=> Phosphate + Neu5Ac
  N-Acetylneuraminate 9-phosphate phosphohydrolase, rxn01317; EC 3.1.3.29; dG'0 -2.7 +/- 0.5 kcal/mol (eQuilibrator); KEGG R01805; MetaCyc RXN-9989; also called N-acetylneuraminate-9-phosphatase
H2O + N-Acylneuraminate 9-phosphate <=> Phosphate + N-Acylneuraminate
  N-Acylneuraminate-9-phosphate phosphohydrolase, rxn01890; EC 3.1.3.29; KEGG R02597; Rhea 13057, 13058, 13059, 13060
H2O + N-Acetylneuraminate 9-phosphate => Phosphate + N-Acetyl-alpha-neuraminate
  N-Acetylneuraminate 9-phosphate phosphohydrolase, rxn15256; EC 3.1.3.29; dG'0 -2.9 +/- 0.3 kcal/mol (eQuilibrator); KEGG R01805
H2O + N-Acetylneuraminate 9-phosphate => Phosphate + N-Acetyl-beta-neuraminate
  N-Acetylneuraminate 9-phosphate phosphohydrolase, rxn15257; EC 3.1.3.29; dG'0 -2.9 +/- 0.3 kcal/mol (eQuilibrator); KEGG R01805; MetaCyc RXN-9989
H2O + CPD-624 <=> Phosphate + CPD-1119
  N-acylneuraminate-9-phosphatase, rxn20234; EC 3.1.3.29; MetaCyc N-ACYLNEURAMINATE-9-PHOSPHATASE-RXN; also called N-acylneuraminate-9-phosphate phosphohydrolase; N-acylneuraminic (sialic) acid 9-phosphatase; N-acylneuraminic acid 9-phosphate phosphatase; acylneuraminate 9-phosphatase
H2O + N-Acetylneuraminate 9-phosphate <=> Phosphate + Neu5Ac
  N-acetylneuraminate-9-phosphatase, rxn25963; EC 3.1.3.29; dG'0 -2.7 +/- 0.5 kcal/mol (eQuilibrator); KEGG R01805; MetaCyc RXN-9989; also called N-Acetylneuraminate 9-phosphate phosphohydrolase; obsolete duplicate of rxn01317
H2O + 3'-Ribonucleotide <=> Phosphate + Ribonucleoside
  3'-Ribonucleotide phosphohydrolase, rxn02195; EC 3.1.3.31, 3.1.3.6; KEGG R03060
H2O + 5'-Ribonucleotide <=> Phosphate + Ribonucleoside
  5'-ribonucleotide phosphohydrolase, rxn05050; EC 3.1.3.31, 3.1.3.5; KEGG R07297
H2O + Nucleotide <=> Phosphate + Nucleoside
  Nucleotide phosphohydrolase, rxn06018; EC 3.1.3.31; KEGG R01572; not balanced as written (CPDFORMERROR)
H2O + Nucleotides <=> Phosphate + Nucleosides
  nucleotide phosphohydrolase, rxn20466; EC 3.1.3.31; MetaCyc NUCLEOTIDASE-RXN; also called NSP I; NSP II; acid nucleotidase; deoxyinosine-activated nucleotidase (DIAN); not balanced as written (MI:H:1/O:3/P:1/R:-2|CI:-2)
H2O + 3-Prime-Nucleoside-Monophosphates <=> Phosphate + Nucleosides
  unnamed reaction, rxn42410; EC 3.1.3.31; MetaCyc RXN-17947
H2O + 3'-Phosphopolynucleotide <=> Phosphate + Polynucleotide
  Polynucleotide 3'-phosphohydrolase, rxn06142; EC 3.1.3.32; KEGG R02248
H2O + 3-Phosphopolynucleotides <=> Phosphate + Polynucleotide-Holder
  polynucleotide 3'-phosphatase, rxn20601; EC 3.1.3.32; MetaCyc POLYNUCLEOTIDE-3-PHOSPHATASE-RXN; also called 2'(3')-polynucleotidase; 5'-polynucleotidekinase 3'-phosphatase; DNA 3'-phosphatase; deoxyribonucleate 3'-phosphatase; not balanced as written (CPDFORMERROR)
H2O + 5'-Phosphopolynucleotide <=> Phosphate + Polynucleotide
  5'-Phosphopolynucleotide 5'-phosphohydrolase, rxn06143; EC 3.1.3.33; KEGG R02249
H2O + 5-Phosphopolynucleotides <=> Phosphate + Polynucleotide-Holder
  polynucleotide 5'-phosphohydrolase, rxn20603; EC 3.1.3.33; MetaCyc POLYNUCLEOTIDE-5-PHOSPHATASE-RXN; also called 5'-polynucleotidase; polynucleotide 5'-phosphatase; not balanced as written (CPDFORMERROR)
H2O + 5-Phosphopolynucleotides <=> Phosphate + Polynucleotide-Holder
  POLYNUCLEOTIDE-5-PHOSPHATASE-RXN.n, rxn38265; EC 3.1.3.33; MetaCyc POLYNUCLEOTIDE-5-PHOSPHATASE-RXN; also called 5'-polynucleotidase; polynucleotide 5'-phosphatase; polynucleotide 5'-phosphohydrolase; not balanced as written (CPDFORMERROR); obsolete duplicate of rxn20603
H2O + 5-ppp-Pur-mRNA <=> Phosphate + H+ + CPD-8630
  unnamed reaction, rxn41052; EC 3.1.3.33; MetaCyc POLYNUCLEOTIDE-5-PHOSPHATASE-RXN
H2O + Deoxynucleoside 3'-phosphate <=> Phosphate + Deoxynucleoside
  Deoxyribonucleotide 3'-phosphohydrolase, rxn01988; EC 3.1.3.34; KEGG R02751; Rhea 10092, 10093, 10094, 10095
H2O + Deoxynucleoside 3'-phosphate <=> Phosphate + Deoxy-Ribonucleosides
  3'-deoxynucleotidase, rxn19459; EC 3.1.3.34; MetaCyc DEOXYNUCLEOTIDE-3-PHOSPHATASE-RXN; also called 3'-deoxyribonucleotidase; deoxynucleotide 3'-phosphatase; deoxyribonucleotide 3'-phosphohydrolase
H2O + 2'-Deoxy-3'-adenosine monophosphate => Phosphate + Deoxyadenosine
  unnamed reaction, rxn41662; EC 3.1.3.34; dG'0 -4.4 +/- 0.7 kcal/mol (eQuilibrator); MetaCyc RXN-14524
H2O + dTMP <=> Phosphate + Thymidine
  Thymidylate 5'-phosphohydrolase, rxn01145; EC 3.1.3.35, 3.1.3.5; dG'0 -4.0 +/- 0.8 kcal/mol (eQuilibrator); KEGG R01569; MetaCyc THYMIDYLATE-5-PHOSPHATASE-RXN; BiGG NTD5, NTD5pp, U25; Rhea 11080, 11081, 11082, 11083; also called 5'-nucleotidase (dTMP); dTMPase; deoxythymidylate 5'-nucleotidase; deoxythymidylate phosphohydrolase
H2O + dTMP <=> Phosphate + Thymidine
  5'-nucleotidase (dTMP), rxn29955; EC 3.1.3.35, 3.1.3.5; dG'0 -4.0 +/- 0.8 kcal/mol (eQuilibrator); KEGG R01569; MetaCyc THYMIDYLATE-5-PHOSPHATASE-RXN; BiGG NTD5, NTD5pp, U25; Rhea 11080, 11081, 11082, 11083; also called Thymidylate 5'-phosphohydrolase; dTMPase; deoxythymidylate 5'-nucleotidase; deoxythymidylate phosphohydrolase; obsolete duplicate of rxn01145
H2O + Phosphatidylinositol-4,5-bisphosphate <=> Phosphate + Phosphatidylinositol 4-phosphate
  Phosphatidyl-myo-inositol-4,5-bisphosphate 4-phosphohydrolase, rxn06682; EC 3.1.3.36; KEGG R04404; BiGG INP51, INP52_4, INP53_4, INP54; Rhea 22764, 22765, 22766, 22767; also called Phosphatidylinositol 4,5-bisphosphate 5-phosphatase; Phosphatidylinositol-bisphosphatase
H2O + PHOSPHATIDYL-MYO-INOSITOL-45-BISPHOSPHA <=> Phosphate + CPD-1108
  IP3 phosphatase, rxn20580; EC 3.1.3.36; MetaCyc PHOSPHATIDYLINOSITOL-BISPHOSPHATASE-RXN; also called PtdIns(4,5)P2 phosphatase; diphosphoinositide phosphatase; inositol 1,4,5-triphosphate 5-phosphomonoesterase; inositol triphosphate 5-phosphomonoesterase
H2O + PHOSPHATIDYL-MYO-INOSITOL-45-BISPHOSPHA <=> Phosphate + CPD-1108
  IP3 phosphatase, rxn20581; EC 3.1.3.36; MetaCyc PHOSPHATIDYLINOSITOL-BISPHOSPHATASE-RXN; also called PtdIns(4,5)P2 phosphatase; diphosphoinositide phosphatase; inositol 1,4,5-triphosphate 5-phosphomonoesterase; inositol triphosphate 5-phosphomonoesterase; obsolete duplicate of rxn20580
H2O + Phosphatidylinositol-4,5-bisphosphate <=> Phosphate + Phosphatidylinositol 4-phosphate
  Phosphatidylinositol-bisphosphatase, rxn32153; EC 3.1.3.36; KEGG R04404; BiGG INP51, INP52_4, INP53_4, INP54; Rhea 22764, 22765, 22766, 22767; also called Phosphatidyl-myo-inositol-4,5-bisphosphate 4-phosphohydrolase; Phosphatidylinositol 4,5-bisphosphate 5-phosphatase; obsolete duplicate of rxn06682
Cytosolic Sedoheptulose 1,7 Bisphosphate <=> Phosphate + Sedoheptulose7-phosphate
  Sedoheptulose-bisphosphatase, rxn33874; EC 3.1.3.37; not balanced as written (CPDFORMERROR)
H2O + 3-Phosphoglycerate => Phosphate + Glycerate
  D-Glycerate-3-phosphate phosphohydrolase, rxn01099; EC 3.1.3.38; dG'0 -3.5 +/- 0.1 kcal/mol (openTECR); KEGG R01511; MetaCyc 3-PHOSPHOGLYCERATE-PHOSPHATASE-RXN; Rhea 12412, 12413, 12414, 12415; also called 3-PGA phosphatase; 3-phosphoglycerate phosphatase; D-3-Phosphoglycerate phosphatase
H2O + Streptomycin 6-phosphate => Phosphate + Streptomycin
  Streptomycin-6-phosphate phosphohydrolase, rxn01596; EC 3.1.3.39; dG'0 -7.3 +/- 0.4 kcal/mol (eQuilibrator); KEGG R02228; MetaCyc STREPTOMYCIN-6-PHOSPHATASE-RXN; Rhea 10688, 10689, 10690, 10691; also called streptomycin 6-phosphate phosphatase; streptomycin 6-phosphate phosphohydrolase; streptomycin-6-P phosphohydrolase; streptomycin-6-phosphatase
H2O + Streptomycin 6-phosphate => Phosphate + Streptomycin
  streptomycin-6-phosphate phosphohydrolase, rxn27224; EC 3.1.3.39; dG'0 -7.3 +/- 0.4 kcal/mol (eQuilibrator); KEGG R02228; MetaCyc STREPTOMYCIN-6-PHOSPHATASE-RXN; Rhea 10688, 10689, 10690, 10691; also called streptomycin 6-phosphate phosphatase; streptomycin 6-phosphate phosphohydrolase; streptomycin-6-P phosphohydrolase; streptomycin-6-phosphatase; obsolete duplicate of rxn01596
H2O + N-Amidino-scyllo-inosamine 4-phosphate => Phosphate + 1-Guanidino-1-deoxy-scyllo-inositol
  1-Guanidino-1-deoxy-scyllo-inositol-4-phosphate 4-phosphohydrolase, rxn02499; EC 3.1.3.40; dG'0 -5.9 +/- 0.4 kcal/mol (eQuilibrator); KEGG R03496; MetaCyc 3.1.3.40-RXN; Rhea 15777, 15778, 15779, 15780; also called 1-guanidino-1-deoxy-scyllo-inositol-4-P phosphohydrolase; 1-guanidino-scyllo-inositol 4-phosphatase; guanidinodeoxy-scyllo-inositol-4-phosphatase
H2O + [Glycogen-synthase D] <=> Phosphate + [Glycogen-synthase I]
  [Glycogen-synthase D] phosphohydrolase, rxn06606; EC 3.1.3.42; KEGG R04156; not balanced as written (CPDFORMERROR)
H2O + Glycogen-synthases-D <=> Phosphate + Glycogen-synthases-I
  uridine diphosphoglucose-glycogen glucosyltransferase phosphatase, rxn19860; EC 3.1.3.42; MetaCyc GLYCOGEN-SYNTHASE-D-PHOSPHATASE-RXN; also called Mg2+ dependent glycogen synthase phosphatase; UDP-glycogen glucosyltransferase phosphatase; UDPglucose-glycogen glucosyltransferase phosphatase; [UDP-glucose:glycogen 4-alpha-D-glucosyltransferase-D] phosphohydrolase; not balanced as written (CPDFORMERROR)
H2O + [Pyruvate dehydrogenase (acetyl-transferring)] phosphate <=> Phosphate + [Pyruvate dehydrogenase (acetyl-transferring)]
  [Pyruvate dehydrogenase (lipoamide)]-phosphate phosphohydrolase, rxn06384; EC 3.1.3.43; KEGG R03450
H2O + Phosphorylated-pyruvate-dehydrogenases <=> Phosphate + Pyruvate-dehydrogenases
  [pyruvate dehydrogenase (lipoamide)]-phosphate phosphohydrolase, rxn17850; EC 3.1.3.43; MetaCyc 3.1.3.43-RXN; also called [pyruvate dehydrogenase (acetyl-transferring)]-phosphatase; [pyruvate dehydrogenase (acetyl-transferring)]-phosphate phosphohydrolase; [pyruvate dehydrogenase (lipoamide)]-phosphatase; phosphopyruvate dehydrogenase phosphatase; not balanced as written (CPDFORMERROR)
H2O + [Pyruvate kinase] phosphate <=> Phosphate + Myosin light chain
  unnamed reaction, rxn43140; EC 3.1.3.43, 3.1.3.44; MetaCyc 3.1.3.43-RXN, ACETYL-COA-CARBOXYLASE-PHOSPHATASE-RXN; not balanced as written (MI:C:-3/H:-6/N:-1/O:-1/R:-1|CI:-3)
H2O + [Acetyl-CoA carboxylase] phosphate <=> Phosphate + [Acetyl-CoA carboxylase]
  [Acetyl-CoA carboxylase] phosphate phosphohydrolase, rxn06356; EC 3.1.3.44; KEGG R03273; MetaCyc ACETYL-COA-CARBOXYLASE-PHOSPHATASE-RXN; also called [acetyl-CoA carboxylase]-phosphatase; [acetyl-CoA:carbon-dioxide ligase (ADP-forming)]-phosphate phosphohydrolase
H2O + 3-Deoxy-D-manno-octulosonate8-phosphate <=> Phosphate + KDO
  3-Deoxy-D-manno-octulosonate-8-phosphate 8-phosphohydrolase, rxn02404; EC 3.1.3.45; dG'0 -1.8 +/- 0.5 kcal/mol (eQuilibrator); KEGG R03350; MetaCyc KDO-8PPHOSPHAT-RXN; BiGG KDOPP; Rhea 11500, 11501, 11502, 11503; also called 3-deoxy-manno-octulosonate-8-phosphatase
H2O + 3-Deoxy-D-manno-octulosonate8-phosphate <=> Phosphate + KDO
  KDO-8PPHOSPHAT-RXN, rxn30717; EC 3.1.3.45; dG'0 -1.8 +/- 0.5 kcal/mol (eQuilibrator); KEGG R03350; MetaCyc KDO-8PPHOSPHAT-RXN; BiGG KDOPP; Rhea 11500, 11501, 11502, 11503; also called 3-Deoxy-D-manno-octulosonate-8-phosphate 8-phosphohydrolase; 3-deoxy-D-manno-octulosonate-8-phosphate 8-phosphohydrolase; 3-deoxy-manno-octulosonate-8-phosphatase; obsolete duplicate of rxn02404, rxn32076
H2O + 3-Deoxy-D-manno-octulosonate8-phosphate <=> Phosphate + KDO
  3-deoxy-manno-octulosonate-8-phosphatase, rxn32076; EC 3.1.3.45; dG'0 -1.8 +/- 0.5 kcal/mol (eQuilibrator); KEGG R03350; MetaCyc KDO-8PPHOSPHAT-RXN; BiGG KDOPP; Rhea 11500, 11501, 11502, 11503; also called 3-Deoxy-D-manno-octulosonate-8-phosphate 8-phosphohydrolase; 3-deoxy-D-manno-octulosonate-8-phosphate 8-phosphohydrolase; obsolete duplicate of rxn02404, rxn30717
H2O + D-Fructose 2,6-bisphosphate => Phosphate + D-fructose-6-phosphate
  beta-D-fructose-2,6-bisphosphate 2-phosphohydrolase, rxn00550; EC 3.1.3.46; KEGG R00763; BiGG FBP26; also called Fructose-2,6-bisphosphatase; Fructose-2,6-bisphosphate 2-phosphatase
H2O + D-Fructose 2,6-bisphosphate => Phosphate + beta-D-Fructose 6-phosphate
  D-Fructose-2,6-bisphosphate 2-phosphohydrolase, rxn15361; EC 3.1.3.46, 3.1.3.46-; dG'0 -6.2 +/- 0.6 kcal/mol (eQuilibrator); KEGG R02731; MetaCyc 3.1.3.46-RXN; Rhea 17289, 17290, 17291, 17292; also called beta-D-fructose-2,6-bisphosphate 2-phosphohydrolase; fructose-2,6-bisphosphatase; fructose-2,6-bisphosphate 2-phosphatase
H2O + D-Fructose 2,6-bisphosphate => Phosphate + beta-D-Fructose 6-phosphate
  3.1.3.46-RXN, rxn30582; EC 3.1.3.46, 3.1.3.46-; dG'0 -6.2 +/- 0.6 kcal/mol (eQuilibrator); KEGG R02731; MetaCyc 3.1.3.46-RXN; Rhea 17289, 17290, 17291, 17292; also called D-Fructose-2,6-bisphosphate 2-phosphohydrolase; D-fructose-2,6-bisphosphate 2-phosphohydrolase; beta-D-fructose-2,6-bisphosphate 2-phosphohydrolase; fructose-2,6-bisphosphatase; obsolete duplicate of rxn15361
H2O + [Hydroxymethylglutaryl-CoA reductase (NADPH)] phosphate <=> Phosphate + [Hydroxymethylglutaryl-CoA reductase (NADPH)]
  [Hydroxymethylglutaryl-CoA reductase (NADPH)]-phosphate phosphohydrolase, rxn06720; EC 3.1.3.47; KEGG R04542; also called [Hydroxymethylglutaryl-CoA reductase (NADPH)]-phosphate; phosphohydrolase
H2O + H-M-glutaryl-CoA-reductase-phosphates <=> Phosphate + H-M-glutaryl-CoA-reductases
  [hydroxymethylglutaryl-CoA reductase (NADPH)]-phosphatase, rxn17851; EC 3.1.3.47; MetaCyc 3.1.3.47-RXN; also called [hydroxymethylglutaryl-CoA reductase (NADPH)]-phosphate phosphohydrolase; reductase phosphatase; not balanced as written (CPDFORMERROR)
H2O + Protein tyrosine phosphate <=> Phosphate + Protein tyrosine
  Protein-tyrosine-phosphate phosphohydrolase, rxn06182; EC 3.1.3.48; KEGG R02585
H2O + Protein-tyrosine-phosphates <=> Phosphate + Protein-Tyrosines
  phosphoprotein phosphatase (phosphotyrosine), rxn20623; EC 3.1.3.48; MetaCyc PROTEIN-TYROSINE-PHOSPHATASE-RXN; also called PPT-phosphatase; PTP-phosphatase; PTPase; [phosphotyrosine]protein phosphatase
H2O + Protein-tyrosine-phosphates <=> Phosphate + Protein-Tyrosines
  PROTEIN-TYROSINE-PHOSPHATASE-RXN.d, rxn28096; EC 3.1.3.48; MetaCyc PROTEIN-TYROSINE-PHOSPHATASE-RXN; also called PPT-phosphatase; PTP-phosphatase; PTPase; [phosphotyrosine]protein phosphatase; obsolete duplicate of rxn20623, rxn28097, rxn38272
H2O + Protein-tyrosine-phosphates <=> Phosphate + Protein-Tyrosines
  PROTEIN-TYROSINE-PHOSPHATASE-RXN.n, rxn28097; EC 3.1.3.48; MetaCyc PROTEIN-TYROSINE-PHOSPHATASE-RXN; also called PPT-phosphatase; PTP-phosphatase; PTPase; [phosphotyrosine]protein phosphatase; obsolete duplicate of rxn20623, rxn28096, rxn38272
H2O + Protein-tyrosine-phosphates <=> Phosphate + Protein-Tyrosines
  PROTEIN-TYROSINE-PHOSPHATASE-RXN.e, rxn38272; EC 3.1.3.48; MetaCyc PROTEIN-TYROSINE-PHOSPHATASE-RXN; also called PPT-phosphatase; PTP-phosphatase; PTPase; [phosphotyrosine]protein phosphatase; obsolete duplicate of rxn20623, rxn28096, rxn28097
H2O + [Pyruvate kinase] phosphate <=> Phosphate + H+ + [Pyruvate kinase]
  [Pyruvate kinase] phosphate phosphohydrolase, rxn06550; EC 3.1.3.49; KEGG R03993
H2O + pyruvatekinasephosphate <=> Phosphate + Pyruvate-Kinases
  pyruvate kinase phosphatase, rxn20654; EC 3.1.3.49; MetaCyc PYRUVATE-KINASE-PHOSPHATASE-RXN; also called [ATP:pyruvate 2-O-phosphotransferase]-phosphate phosphohydrolase; [pyruvate kinase]-phosphatase; not balanced as written (CPDFORMERROR)
H2O + D-glucitol 6-phosphate <=> Phosphate + Sorbitol
  Sorbitol-6-phosphate phosphohydrolase, rxn02058; EC 3.1.3.50; dG'0 -3.5 +/- 1.5 kcal/mol (dGPredictor); KEGG R02866; MetaCyc SORBITOL-6-PHOSPHATASE-RXN; Rhea 24580, 24581, 24582, 24583; also called sorbitol-6-phosphatase; sorbitol-6-phosphate phosphatase
H2O + D-glucitol 6-phosphate <=> Phosphate + Sorbitol
  sorbitol-6-phosphate phosphohydrolase, rxn27205; EC 3.1.3.50; dG'0 -3.5 +/- 1.5 kcal/mol (dGPredictor); KEGG R02866; MetaCyc SORBITOL-6-PHOSPHATASE-RXN; Rhea 24580, 24581, 24582, 24583; also called sorbitol-6-phosphatase; sorbitol-6-phosphate phosphatase; obsolete duplicate of rxn02058
H2O + Galactitol 1-phosphate => Phosphate + Dulcose
  unnamed reaction, rxn45414; EC 3.1.3.50; dG'0 -3.7 +/- 0.5 kcal/mol (eQuilibrator); MetaCyc RXN-14817
H2O + Dolichyl phosphate <=> Phosphate + Dolichol
  dolichyl-phosphate phosphohydrolase, rxn05912; EC 3.1.3.51; KEGG R01003; not balanced as written (MI:C:55/H:88)
H2O + DOLICHOLP => Phosphate + DOLICHOL
  dolichyl monophosphate phosphatase, rxn19639; EC 3.1.3.51; dG'0 -3.6 +/- 0.3 kcal/mol (eQuilibrator); MetaCyc DOLICHYL-PHOSPHATASE-RXN; also called Dol-P phosphatase; dolichol monophosphatase; dolichol phosphatase; dolichol phosphate phosphatase
H2O + [3-Methyl-2-oxobutanoate dehydrogenase (lipoamide)] phosphate <=> Phosphate + [3-Methyl-2-oxobutanoate dehydrogenase (lipoamide)]
  [3-Methyl-2-oxobutanoate dehydrogenase (2-methylpropanoyl-transferring)]-phosphate phosphohydrolase, rxn06398; EC 3.1.3.52; KEGG R03515; also called (2-methylpropanoyl-transferring)]-phosphate phosphohydrolase; [3-Methyl-2-oxobutanoate dehydrogenase; [3-Methyl-2-oxobutanoate dehydrogenase (lipoamide)]-phosphate; phosphohydrolase
H2O + Phospho-3-Methyl-2-Oxobut-Dehydrogenases <=> Phosphate + 3-Methyl-2-Oxobut-Dehydrogenases
  branched-chain oxo-acid dehydrogenase phosphatase, rxn17852; EC 3.1.3.52; MetaCyc 3.1.3.52-RXN; also called BCKDH; [3-methyl-2-oxobutanoate dehydrogenase (2-methylpropanoyl-transferring)]-phosphatase; [3-methyl-2-oxobutanoate dehydrogenase (2-methylpropanoyl-transferring)]-phosphate phosphohydrolase; [3-methyl-2-oxobutanoate dehydrogenase (lipoamide)]-phosphatase; not balanced as written (CPDFORMERROR)
H2O + Myosin light chain phosphate <=> Phosphate + Myosin light chain
  [Myosin-light-chain]-phosphate phosphohydrolase, rxn06326; EC 3.1.3.53; KEGG R03151; MetaCyc MYOSIN-LIGHT-CHAIN-PHOSPHATASE-RXN; also called [myosin-light-chain] phosphatase; myosin light chain kinase phosphatase; myosin phosphatase; myosin-light-chain-phosphatase; not balanced as written (MI:C:-3/H:-5/N:-1/O:-1/R:-1|CI:-2)
H2O + D-Fructose 2,6-bisphosphate <=> Phosphate + beta-D-Fructose 2-phosphate
  D-Fructose-2,6-bisphosphate 6-phosphohydrolase, rxn01969; EC 3.1.3.54; dG'0 -3.3 +/- 1.5 kcal/mol (dGPredictor); KEGG R02730; MetaCyc 3.1.3.54-RXN; Rhea 13333, 13334, 13335, 13336; also called beta-D-fructose-2,6-bisphosphate 6-phosphohydrolase; fructose 2,6-bisphosphate-6-phosphohydrolase; fructose-2,6-bisphosphate 6-phosphatase; fructose-2,6-bisphosphate 6-phosphohydrolase
H2O + Caldesmon phosphate <=> Phosphate + Caldesmon
  Caldesmon-phosphate phosphohydrolase, rxn06270; EC 3.1.3.55; KEGG R02885; not balanced as written (CPDFORMERROR)
H2O + Phosphorylated-Caldesmon-Proteins <=> Phosphate + Caldesmon-Proteins
  caldesmon-phosphatase, rxn19249; EC 3.1.3.55; MetaCyc CALDESMON-PHOSPHATASE-RXN; also called SMP-I; caldesmon-phosphate phosphohydrolase; smooth muscle caldesmon phosphatase; not balanced as written (CPDFORMERROR)
H2O + Ins(1,4,5)P3 <=> Phosphate + Inositol 1,4-bisphosphate
  D-myo-Inositol-1,4,5-trisphosphate 5-phosphohydrolase, rxn02435; EC 3.1.3.56, 3.1.3.56-; dG'0 -2.1 +/- 0.4 kcal/mol (eQuilibrator); KEGG R03394; MetaCyc 3.1.3.56-RXN; Rhea 19797, 19798, 19799, 19800; also called 1D-myo-inositol-1,4,5-trisphosphate 5-phosphohydrolase; D-myo-inositol 1,4,5-triphosphate 5-phosphatase; D-myo-inositol 1,4,5-trisphosphate 5-phosphatase; D-myo-inositol(1,4,5)/(1,3,4,5)-polyphosphate 5-phosphatase
H2O + Inositol 1,3,4,5-tetrakisphosphate <=> Phosphate + Inositol 1,3,4-trisphosphate
  D-myo-Inositol 1,3,4,5-tetrakisphosphate 5-phosphohydrolase, rxn02458; EC 3.1.3.56; dG'0 -0.6 +/- 0.4 kcal/mol (eQuilibrator); KEGG R03430; MetaCyc RXN-8730; Rhea 11392, 11393, 11394, 11395; also called 1D-myo-inositol-1,4,5-trisphosphate 5-phosphohydrolase; D-myo-inositol 1,4,5-triphosphate 5-phosphatase; D-myo-inositol 1,4,5-trisphosphate 5-phosphatase; D-myo-inositol(1,4,5)/(1,3,4,5)-polyphosphate 5-phosphatase
H2O + Ins(1,4,5)P3 <=> Phosphate + Inositol 1,4-bisphosphate
  InsP3/Ins(1,3,4,5)P4 5-phosphatase, rxn17853; EC 3.1.3.56, 3.1.3.56-; dG'0 -2.1 +/- 0.4 kcal/mol (eQuilibrator); KEGG R03394; MetaCyc 3.1.3.56-RXN; Rhea 19797, 19798, 19799, 19800; also called 1D-myo-inositol-1,4,5-trisphosphate 5-phosphohydrolase; D-myo-Inositol-1,4,5-trisphosphate 5-phosphohydrolase; D-myo-inositol 1,4,5-triphosphate 5-phosphatase; D-myo-inositol 1,4,5-trisphosphate 5-phosphatase; obsolete duplicate of rxn02435, rxn30583, rxn33455
H2O + Ins(1,4,5)P3 <=> Phosphate + Inositol 1,4-bisphosphate
  3.1.3.56-RXN, rxn30583; EC 3.1.3.56, 3.1.3.56-; dG'0 -2.1 +/- 0.4 kcal/mol (eQuilibrator); KEGG R03394; MetaCyc 3.1.3.56-RXN; Rhea 19797, 19798, 19799, 19800; also called 1D-myo-inositol-1,4,5-trisphosphate 5-phosphohydrolase; D-myo-Inositol-1,4,5-trisphosphate 5-phosphohydrolase; D-myo-inositol 1,4,5-triphosphate 5-phosphatase; D-myo-inositol 1,4,5-trisphosphate 5-phosphatase; obsolete duplicate of rxn02435, rxn17853, rxn33455
H2O + Ins(1,4,5)P3 <=> Phosphate + Inositol 1,4-bisphosphate
  Inositol-1,4,5-trisphosphate 5-phosphatase, rxn33455; EC 3.1.3.56, 3.1.3.56-; dG'0 -2.1 +/- 0.4 kcal/mol (eQuilibrator); KEGG R03394; MetaCyc 3.1.3.56-RXN; Rhea 19797, 19798, 19799, 19800; also called 1D-myo-inositol-1,4,5-trisphosphate 5-phosphohydrolase; D-myo-Inositol-1,4,5-trisphosphate 5-phosphohydrolase; D-myo-inositol 1,4,5-triphosphate 5-phosphatase; D-myo-inositol 1,4,5-trisphosphate 5-phosphatase; obsolete duplicate of rxn02435, rxn17853, rxn30583
H2O + Inositol 1,3,4,5-tetrakisphosphate <=> Phosphate + Inositol 1,3,4-trisphosphate
  D-myo-Inositol 1,3,4,5-tetrakisphosphate 5-phosphohydrolase, nucleus, rxn35258; EC 3.1.3.56; dG'0 -0.6 +/- 0.4 kcal/mol (eQuilibrator); KEGG R03430; MetaCyc RXN-8730; Rhea 11392, 11393, 11394, 11395; also called 1D-myo-inositol-1,4,5-trisphosphate 5-phosphohydrolase; D-myo-Inositol 1,3,4,5-tetrakisphosphate 5-phosphohydrolase; D-myo-inositol 1,4,5-triphosphate 5-phosphatase; D-myo-inositol 1,4,5-trisphosphate 5-phosphatase; obsolete duplicate of rxn02458